ARL6 (Homo sapiens): relations recorded in Comparative Toxicogenomics Database
This database curates links between chemicals and genes. Its gene-to-gene pairs are inferred by rule, often only because both genes are linked to the same chemical, so the cited papers may not show a direct effect.

ARL6 controls expression of CTNNB1 [PMID 32522577]; LEF1 [PMID 32522577]; RUNX2 [PMID 32522577]; TCF7 [PMID 32522577]; WNT3A [PMID 32522577].
ARL6 is affected by 17beta-estradiol [PMID 22574217]; CGP 52608 [PMID 28238834]; N(alpha)-methyl-L-tryptophan [PMID 31054353]; aristolochic acid A [PMID 33212167]; bisphenol A [PMID 27685785]; cadmium atom [PMID 32522577, 35301059]; clothianidin [PMID 31626844]; cyclosporin A [PMID 19770486, 20106945]; paracetamol [PMID 26690555, 33387578]; potassium dichromate [PMID 23718831]; quercetin [PMID 21632981]; sunitinib [PMID 31533062]; trichostatin A [PMID 15901671, 24935251]; valproic acid [PMID 15901671, 24935251, 29154799].
ARL6 is in a complex with RORA.